# Bile salt sulfotransferase (SULT2A1, UniProt Q06520)

Organism: Homo sapiens
EC: 2.8.2.14

## Function
Sulfotransferase that utilizes 3'-phospho-5'-adenylyl sulfate (PAPS) as sulfonate donor to catalyze the sulfonation of steroids and bile acids in the liver and adrenal glands.

## Reactions catalysed
Acetaminophen + Phosphoadenosine phosphosulfate => Paracetamol sulfate + Adenosine 3',5'-diphosphate
4-Hydroxytamoxifen + Phosphoadenosine phosphosulfate => 4-Hydroxytamoxifen sulfate + Adenosine 3',5'-diphosphate